Type: protein
Organism: Homo sapiens

Targets:
[this protein] up-regulates PLCG1 by binding. PMID 14968112
[this protein] up-regulates STAT3 by binding. PMID 16084951, PMID 14968112
[this protein] up-regulates the activity of [this protein] by phosphorylation at Tyr1278. PMID 15938644
[this protein] up-regulates the activity of ATIC by phosphorylation at Tyr104. PMID 18845790
[this protein] up-regulates the activity of CDK9 by phosphorylation at Tyr19. PMID 36253486
[this protein] up-regulates the activity of GSK3B by phosphorylation. PMID 33479180
[this protein] up-regulates the activity of HES1 by phosphorylation. PMID 35640677
[this protein] up-regulates the activity of IRS1 by phosphorylation. PMID 31801970
[this protein] up-regulates the quantity of MAPT by phosphorylation. PMID 33452442
[this protein] up-regulates the activity of PIK3R3 by phosphorylation. PMID 27322022
[this protein] up-regulates SHC1 by phosphorylation. PMID 12185581
[this protein] up-regulates SHC3 by phosphorylation. PMID 12185581
[this protein] up-regulates the activity of STAT3 by phosphorylation. PMID 11850821
[this protein] down-regulates SFPQ by phosphorylation at Tyr293. PMID 17537995
[this protein] acts, with unknown effect, on GRB2 by phosphorylation at Tyr160. PMID 20554525

Regulator: ALK
Identifier: Q9UM73
Protein name: ALK tyrosine kinase receptor